# nuclear pore complex protein Nup205
KEGG ortholog K14310
Symbol: NUP205, NUP192

Pathways:
* Nucleocytoplasmic transport (map03013)
* Amyotrophic lateral sclerosis (map05014)

Diseases:
* Nephrotic syndrome (H01657)

Functional classification:
* KEGG Orthology (KO) > Brite Hierarchies > Protein families: genetic information processing > Messenger RNA biogenesis
* KEGG Orthology (KO) > Brite Hierarchies > Protein families: genetic information processing > Chromosome and associated proteins
* Messenger RNA biogenesis > Eukaryotic type > mRNA surveillance and transport factors > Transport factors > Nuclear pore complex
* Chromosome and associated proteins > Eukaryotic type > Centrosome formation proteins > Spindle formation proteins

Genes in model organisms:
* Homo sapiens (human): NUP205
* Mus musculus (house mouse): Nup205
* Drosophila melanogaster (fruit fly): Nup205
* Caenorhabditis elegans (nematode): npp-3
* Saccharomyces cerevisiae (budding yeast): NUP192
* Arabidopsis thaliana (thale cress): EMB3142
* Rattus norvegicus (rat): Nup205
* Danio rerio (zebrafish): nup205
* Schizosaccharomyces pombe (fission yeast): nup186
* Oryza sativa japonica (Japanese rice): 4328655

Cross-references:
* GO: 0017056
* TC: 1.I.1.1

References:
* Hachet V et al. The nucleoporin Nup205/NPP-3 is lost near centrosomes at mitotic onset and can modulate the timing of this process in Caenorhabditis elegans embryos. Mol Biol Cell 23:3111-21 (2012) doi:10.1091/mbc.E12-03-0204
* Gomez-Ospina N et al. Yeast nuclear pore complex assembly defects determined by nuclear envelope reconstruction. J Struct Biol 132:1-5 (2000) doi:10.1006/jsbi.2000.4305
* Braun DA et al. Mutations in nuclear pore genes NUP93, NUP205 and XPO5 cause steroid-resistant nephrotic syndrome. Nat Genet 48:457-65 (2016) doi:10.1038/ng.3512
